Tia1 (MGI:MGI:107914)
GO-CAM causal activity model. Organism: Mus musculus.

Annotated activities:
- Tia1 has mRNA 3'-UTR AU-rich region binding [direct assay: PMID 10921895]
- Tia1 acts causally upstream of or within negative regulation of cytokine production [mutant phenotype: PMID 10921895]
- Tia1 acts causally upstream of or within negative regulation of translation [mutant phenotype: PMID 10921895]
Other statements:
- Tia1 (located in cytoplasm) [direct assay: PMID 12388085]
- Tia1 (located in cytoplasmic stress granule) [direct assay: PMID 21933836]
- Tia1 (located in nuclear stress granule) [sequence orthology: PMID 21984414]
- Tia1 (located in nucleus) [direct assay: PMID 16278295]